Phospholipid metabolism in Brucella melitensis biotype 1 (strain ATCC 23456 / CCUG 17765 / NCTC 10094 / 16M)

Class: Lipid metabolism

Member: Phosphate acyltransferase, gene plsX (BMEI1181), UniProt Q8YGH8, EC 2.3.1.274
  a fatty acyl-[ACP] + phosphate = an acyl phosphate + holo-[ACP] [RHEA:42292]
  Location: Cytoplasm
  Function: Catalyzes the reversible formation of acyl-phosphate (acyl-PO(4)) from acyl-[acyl-carrier-protein] (acyl-ACP). This enzyme utilizes acyl-ACP as fatty acyl donor, but not acyl-CoA.
  Evidence for the pathway: by sequence model
Member: Glycerol-3-phosphate acyltransferase, gene plsY (BMEII0668), UniProt Q8YC64, EC 2.3.1.275
  an acyl phosphate + sn-glycerol 3-phosphate = a 1-acyl-sn-glycero-3-phosphate + phosphate [RHEA:34075]
  Location: Cell inner membrane; Multi-pass membrane protein
  Function: Catalyzes the transfer of an acyl group from acyl-phosphate (acyl-PO(4)) to glycerol-3-phosphate (G3P) to form lysophosphatidic acid (LPA). This enzyme utilizes acyl-phosphate as fatty acyl donor, but not acyl-CoA or acyl-ACP.
  Evidence for the pathway: by sequence model
